# TRPC5
Class: voltage-gated ion channel
Family: Transient Receptor Potential channels (TRP)
Genes: human TRPC5; mouse Trpc5; rat Trpc5

Ligands:
1. Endogenous: Ca2+ (activator, non-selective; pEC50 6.2; human; at negative potentials)
2. Endogenous: lysophosphatidylcholine (activator, non-selective; human)
3. Approved drug: methylprednisolone (activator, activation; pEC50 4.9; human; PMID 28807145)
4. Approved drug: riluzole (activator, activation; pEC50 5.0; human; PMID 24117252)
5. Approved drug: rosiglitazone (activator, activation; pEC50 4.5; human; PMID 21406603)
6. Approved drug: chlorpromazine (channel blocker, non-selective; human)
7. Approved drug: flufenamic acid (channel blocker, non-selective; human)
8. Approved drug: progesterone (channel blocker, inhibition; pIC50 5.3; human; PMID 21108630)
9. (-)-englerin A (activator, agonist; pEC50 8.1; human; PMID 25707820)
10. AM237 (activator, activation, selective; pEC50 7.7; human; PMID 31277085)
11. BTD (activator, activation; pEC50 5.9; human; PMID 28807145)
12. BTD (activator, activation; pEC50 5.8; human; PMID 28807145)
13. Ca2+ (activator, activation; pEC50 6.0; mouse; Internal calcium; PMID 19398778, 19815560)
14. Gd3+ (activator, non-selective; human)
15. La3+ (activator, non-selective; human; μM range)
16. Pb2+ (activator, non-selective; human)
17. daidzein (activator, non-selective; human)
18. genistein (activator, non-selective; human; independent of tyrosine kinase inhibition; PMID 20233211)
19. tonantzitlolone (activator, activation; pEC50 7.1; human; PMID 29859013)
20. 2-APB (channel blocker, antagonist, non-selective; pIC50 4.7; human; PMID 15806115)
21. AC1903 (channel blocker, inhibition, selective; pIC50 4.8; human; PMID 29217578)
22. AM12 (channel blocker, inhibition; pIC50 6.6; human; PMID 26565375)
23. BTP2 (channel blocker, non-selective; human)
24. GFB-8438 (channel blocker, inhibition; pIC50 6.5; human; PMID 31749913)
25. GsMTx-4 (channel blocker, non-selective; human)
26. HC-070 (channel blocker, antagonist; pIC50 8.0; human; PMID 29385160)
27. KB-R7943 (channel blocker, inhibition, non-selective; pIC50 5.9; human; PMID 17658472)
28. La3+ (channel blocker, antagonist, non-selective; mouse; PMID 12456670)
29. M084 (channel blocker, inhibition, selective; pIC50 5.1; human; PMID 30943030)
30. M084 (channel blocker, inhibition; pIC50 5.1; human; PMID 25816897)
31. ML204 (channel blocker, non-selective; pIC50 5.0; human; PMID 21795696)
32. Mg2+ (channel blocker, inhibition; pIC50 3.3; rat; Internal magnesium; PMID 15689561)
33. Pico145 (channel blocker, inhibition; pIC50 8.9; human; PMID 28325835)
34. SKF96365 (channel blocker, non-selective; human)
35. bromoenol lactone (channel blocker, inhibition; pIC50 5.0; mouse; PMID 21795434)
36. clemizole (channel blocker; pIC50 6.0; human; PMID 25140002)
37. galangin (channel blocker; pKi 6.3; human; PMID 26565375)

Rank order of potency: NO-mediated cysteine S-nitrosylation (disputed), potentiation by extracellular protons|Membrane stretch (Human)